9 reactions in ModelSEED biochemistry, ordered through shared intermediates.

1. unnamed reaction (rxn41716): 7 NADPH + 15 H+ + 2 Malonyl-CoA + Ethylmalonyl-CoA => 3 H2O + 7 NADP + 8 CoA + 8 CO2 + Tylactone
2. R06450 (rxn04311): dTDP-D-mycaminose + Tylactone <=> H+ + dTDP + 5-O-beta-D-Mycaminosyltylactone. EC 2.4.1.316; dG'0 -4.7 +/- 0.7 kcal/mol (eQuilibrator)
3. unnamed reaction (rxn45805): O2 + 2 H+ + 5-O-beta-D-Mycaminosyltylactone + 2 Reduced-ferredoxins <=> H2O + 2 Oxidized-ferredoxins + 20-dehydro,23-deoxy-O-mycaminosyltylonolide
4. unnamed reaction (rxn48491): O2 + 2 H+ + 2 Reduced-ferredoxins + 20-dehydro,23-deoxy-O-mycaminosyltylonolide <=> 2 H2O + 2 Oxidized-ferredoxins + 20-Oxo-5-O-beta-mycaminosyltylactone
5. unnamed reaction (rxn42122): O2 + 2 H+ + 2 Reduced-ferredoxins + 20-Oxo-5-O-beta-mycaminosyltylactone <=> H2O + 5-O-beta-D-Mycaminosyltylonolide + 2 Oxidized-ferredoxins. EC 1.14.15.34
6. R06451 (rxn04312): dTDP-6-deoxy-D-allose + 5-O-beta-D-Mycaminosyltylonolide <=> H+ + dTDP + Demethyllactenocin. EC 2.4.1.317; dG'0 -5.5 +/- 0.7 kcal/mol (eQuilibrator)
7. dTDP-L-mycarose:demethyllactenocin 4'-O-alpha-mycarosyltransferase (rxn14324): dTDP-beta-L-mycarose + Demethyllactenocin <=> H+ + dTDP + Demethylmacrocin. EC 2.4.1.318; dG'0 -4.0 +/- 0.7 kcal/mol (eQuilibrator)
8. S-Adenosyl-L-methionine:demethylmacrocin 2'''-O-methyltransferase (rxn02052): S-Adenosyl-L-methionine + Demethylmacrocin <=> S-Adenosyl-homocysteine + H+ + Macrocin. EC 2.1.1.102
9. S-adenosyl-L-methionine:macrocin 3'''-O-methyltransferase (rxn02051): S-Adenosyl-L-methionine + Macrocin <=> S-Adenosyl-homocysteine + H+ + Tylosin. EC 2.1.1.101

These steps belong to the MetaCyc pathway tylosin biosynthesis.
Classes: Macrolide Antibiotic Biosynthesis; Antibiotic Biosynthesis; Secondary Metabolite Biosynthesis